Serpina1a (MGI:MGI:891971)
GO-CAM causal activity model. Organism: Mus musculus.

Annotated activities:
- Serpina1a acts causally upstream of or within response to peptide hormone [PMID 15795238]
- Serpina1a acts causally upstream of or within response to cytokine (occurs in bone marrow) [PMID 15795238]
- Serpina1a acts causally upstream of or within protein N-linked glycosylation [PMID 11961105]
- Serpina1a has protein binding [PMID 11961105]
Other statements:
- Serpina1a (located in extracellular region) [PMID 11961105]